Impairment, Fourth pharyngeal arch development
Key event 1683, AOP-Wiki

Level of organisation: Tissue

Part of:
- TBX1 inhibition leading to congenital cardiac conotruncal anomalies (AOP 304, as key event)